Pathway: CTP biosynthesis via de novo pathway
Organism: Nocardioides sp. (strain ATCC BAA-499 / JS614)

Class: Pyrimidine metabolism

Sub-pathway: UDP from UMP (UMPK route)
Step 1 of 1: Uridylate kinase, gene pyrH (Noca_3241), UniProt A1SLQ8, EC 2.7.4.22
  UMP + ATP = UDP + ADP [RHEA:24400]
  Regulation: Inhibited by UTP.
  Location: Cytoplasm
  Evidence for the pathway: by sequence model

Sub-pathway: CTP from UDP
Step 2 of 2: CTP synthase, gene pyrG (Noca_2485), UniProt A1SJK4, EC 6.3.4.2
  UTP + L-glutamine + ATP + H2O = CTP + L-glutamate + ADP + phosphate + 2 H(+) [RHEA:26426]
  L-glutamine + H2O = L-glutamate + NH4(+) [RHEA:15889]
  UTP + NH4(+) + ATP = CTP + ADP + phosphate + 2 H(+) [RHEA:16597]
  Regulation: Allosterically activated by GTP, when glutamine is the substrate; GTP has no effect on the reaction when ammonia is the substrate. The allosteric effector GTP functions by stabilizing the protein conformation that binds the tetrahedral intermediate(s) formed during glutamine hydrolysis. Inhibited by the product CTP, via allosteric rather than competitive inhibition.
  Evidence for the pathway: by sequence model
